An enzyme class
Reactions measured:
- 2-Mercaptoethanesulfonate + Methylcobalamin <-> Cob(I)alamin + 2-(Methylthio)ethanesulfonate
- Methylcobalamin + 3-Mercaptopropionate <-> Cob(I)alamin + 3-(Methylthio)propionic acid

EC 2.1.1.246, methylated methanol-specific corrinoid protein:CoM methyltransferase (SABIO-RK enzyme)
Class: Transferases > Transferring one-carbon groups > Methyltransferases